Organism: Helicobacter pylori (strain DSM 105292 / G27)

Member: Elongation factor P, gene efp (HPG27_162), UniProt B5Z9V0
  Location: Cytoplasm
  Function: Involved in peptide bond synthesis. Stimulates efficient translation and peptide-bond synthesis on native or reconstituted 70S ribosomes in vitro. Probably functions indirectly by altering the affinity of the ribosome for aminoacyl-tRNA, thus increasing their reactivity as acceptors for peptidyl transferase.
  Evidence for the pathway: by sequence model

Pathway: polypeptide chain elongation (protein biosynthesis) in Helicobacter pylori (strain DSM 105292 / G27).
